1,3-dimethylbenzene degradation to 3-methylbenzoate

Source: MetaCyc pathway diagram

Identifier: PWY-5428

Processes:
1. 3-methylbenzyl alcohol + NAD+ => NADH + H+ + 3-methylbenzaldehyde
   catalysed by: XylB
2. 3-methylbenzaldehyde + NAD+ + H2O => 2 H+ + NADH + m-toluate
   catalysed by: XylC
3. O2 + 2 H+ + 2 a reduced ferredoxin [iron-sulfur] cluster + m-xylene => 2 an oxidized ferredoxin [iron-sulfur] cluster + H2O + 3-methylbenzyl alcohol
   catalysed by: XylM [membrane]
